MNXR194511: reaction in the MetaNetX namespace

Reaction: AH2 (MNXM1105763) + a steroid 1,3-dione (MNXM1133396) = a 1-hydroxy-3-oxo steroid (MNXM1133397) + A (MNXM35)
Not balanced or not checked.
Compounds:
- AH2 (MNXM1105763; chebi:17499), H4*, charge 0, SMILES [H][*]([H])([H])[H]
- a steroid 1,3-dione (MNXM1133396; chebi:157751), C19H27O2*, charge 0, SMILES [*]C1CCC2C3CCC4CC(=O)CC(=O)C4(C)C3CCC12C
- a 1-hydroxy-3-oxo steroid (MNXM1133397; chebi:157752), C19H29O2*, charge 0, SMILES [*]C1CCC2C3CCC4CC(=O)CC(O)C4(C)C3CCC12C
- A (MNXM35; chebi:13193), H4*, charge 0, SMILES [H][*]([H])([H])[H]

The same reaction in each source database:
- Rhea 65856: a 1-hydroxy-3-oxo steroid + A = a steroid 1,3-dione + AH2
